Reaction class: C1b-C1c:*-C1a:C1b+O1a-C1b+O1a
KEGG reaction class RC02370 (atom-type changes at the reaction centre, the different atoms and the matched atoms)

Substrate-product pairs:
* Cytidine 5'-{[hydroxy(2-hydroxyethyl)phosphonoyl]phosphate} / Cytidine 5'-({hydroxy[(S)-2-hydroxypropyl]phosphonoyl}phosphate)
* 2-Hydroxyethylphosphonate / (S)-2-Hydroxypropylphosphonate

Reactions:
* 2 S-Adenosyl-L-methionine + Cytidine 5'-{[hydroxy(2-hydroxyethyl)phosphonoyl]phosphate} + Reduced acceptor <=> S-Adenosyl-L-homocysteine + 5'-Deoxyadenosine + L-Methionine + Cytidine 5'-({hydroxy[(S)-2-hydroxypropyl]phosphonoyl}phosphate) + Acceptor (R12497)
* 2-Hydroxyethylphosphonate + Methylcobalamin + S-Adenosyl-L-methionine + H+ + e- <=> (S)-2-Hydroxypropylphosphonate + Cob(II)alamin + 5'-Deoxyadenosine + L-Methionine (R08862)

Pathways:
* Biosynthesis of various antibiotics (rn00998)
* Metabolic pathways (rn01100)
* Biosynthesis of secondary metabolites (rn01110)

Orthologs:
* phosphonoacetaldehyde methylase [EC:2.1.1.308] (K12902)
